Organism: Arabidopsis thaliana
Source: PlantGSEA

Genes (98):
- CARAB-AK-LYS (Aspartate kinase family protein)
- CYP79F1 (cytochrome p450 79f1)
- GLU2 (glutamate synthase 2)
- SOT18 (desulfo-glucosinolate sulfotransferase 18)
- SHM3 (serine hydroxymethyltransferase 3)
- HMT3 (homocysteine S-methyltransferase 3)
- IMS2 (2-isopropylmalate synthase 2)
- AT2G25450 (2-oxoglutarate (2OG) and Fe(II)-dependent oxygenase superfamily protein)
- BIOF (biotin F)
- CORI3 (Tyrosine transaminase family protein)
- AO1
- TSB2 (tryptophan synthase beta-subunit 2)
- AK-HSDH I (aspartate kinase-homoserine dehydrogenase i)
- NIT2 (nitrilase 2)
- APK (APS kinase)
- APR3 (APS reductase 3)
- UGT74B1 (UDP-glucosyl transferase 74B1)
- APR1 (APS reductase 1)
- SHM2 (serine hydroxymethyltransferase 2)
- SIR (sulfite reductase)
- CSY2 (citrate synthase 2)
- OASB (O-acetylserine (thiol) lyase B)
- SERAT2;1 (serine acetyltransferase 2;1)
- DFB (DHFS-FPGS homolog B)
- BIO1 (adenosylmethionine-8-amino-7-oxononanoate transaminase)
- AK3 (aspartate kinase 3)
- CBL (cystathionine beta-lyase)
- EDA9 (D-3-phosphoglycerate dehydrogenase)
- APS1 (ATP sulfurylase 1)
- AT4G02610 (Aldolase-type TIM barrel family protein)
- ADT1 (arogenate dehydratase 1)
- MYB76 (myb domain protein 76)
- SULTR1;2 (sulfate transporter 1;2)
- ASB1 (anthranilate synthase beta subunit 1)
- SKL2 (shikimate kinase like 2)
- MYB29 (myb domain protein 29)
- EDA36 (Pyridoxal phosphate (PLP)-dependent transferases superfamily protein)
- ASP5 (aspartate aminotransferase 5)
- OASC (O-acetylserine (thiol) lyase isoform C)
- SK2 (shikimate kinase 2)
- CYP79F2 (cytochrome P450, family 79, subfamily F, polypeptide 2)
- TRP1
- AT1G24807 (Glutamine amidotransferase type 1 family protein)
- AT5G66120 (3-dehydroquinate synthase)
- AT1G14810 (semialdehyde dehydrogenase family protein)
- AT1G25155 (Glutamine amidotransferase type 1 family protein)
- SHM7 (serine hydroxymethyltransferase 7)
- SHM4 (serine hydroxymethyltransferase 4)
- AT2G45300 (RNA 3'-terminal phosphate cyclase/enolpyruvate transferase, alpha/beta)
- AT2G04400 (Aldolase-type TIM barrel family protein)
- AK-HSDH II (aspartate kinase-homoserine dehydrogenase ii)
- SULTR2;1 (slufate transporter 2;1)
- ASP3 (aspartate aminotransferase 3)
- PAI1 (phosphoribosylanthranilate isomerase 1)
- AT1G25083 (Glutamine amidotransferase type 1 family protein)
- EMB1144 (chorismate synthase, putative / 5-enolpyruvylshikimate-3-phosphate phospholyase)
- BIO2 (Radical SAM superfamily protein)
- AKN2 (APS-kinase 2)
- AST56 (STAS domain / Sulfate transporter family)
- TSB1 (tryptophan synthase beta-subunit 1)
- THY-1 (thymidylate synthase 1)
- CYP83A1 (cytochrome P450, family 83, subfamily A, polypeptide 1)
- NIT3 (nitrilase 3)
- BCAT4 (branched-chain aminotransferase4)
- PMDH1 (peroxisomal NAD-malate dehydrogenase 1)
- ATMS1 (Cobalamin-independent synthase family protein)
- APS3 (Pseudouridine synthase/archaeosine transglycosylase-like family protein)
- MTO1 (Pyridoxal phosphate (PLP)-dependent transferases superfamily protein)
- SOT17 (sulfotransferase 17)
- AST91 (sulfate transporter 91)
- AOP3 (2-oxoglutarate-dependent dioxygenase)
- HSK (homoserine kinase)
- AT5G57890 (Glutamine amidotransferase type 1 family protein)
- POP2 (Pyridoxal phosphate (PLP)-dependent transferases superfamily protein)
- NIT1 (nitrilase 1)
- ICDH (isocitrate dehydrogenase)
- MAM1 (methylthioalkylmalate synthase 1)
- SDH1-1 (succinate dehydrogenase 1-1)
- PAI3 (phosphoribosylanthranilate isomerase 3)
- SUR1 (Tyrosine transaminase family protein)
- ASA1 (anthranilate synthase alpha subunit 1)
- GLT1 (NADH-dependent glutamate synthase 1)
- PAI2 (phosphoribosylanthranilate isomerase 2)
- MYB34 (myb domain protein 34)
- AT1G24909 (Glutamine amidotransferase type 1 family protein)
- AT1G48860 (RNA 3'-terminal phosphate cyclase/enolpyruvate transferase, alpha/beta)
- SOX (sulfite oxidase)
- THY-2 (thymidylate synthase 2)
- DHS1 (3-deoxy-D-arabino-heptulosonate 7-phosphate synthase 1)
- c-NAD-MDH2 (Lactate/malate dehydrogenase family protein)
- AT5G14590 (Isocitrate/isopropylmalate dehydrogenase family protein)
- MS2 (methionine synthase 2)
- SULTR4;1 (sulfate transporter 4.1)
- SULTR4;2 (sulfate transporter 4;2)
- AAO3 (abscisic aldehyde oxidase 3)
- ASP2 (aspartate aminotransferase 2)
- SOT16 (sulfotransferase 16)
- MEE32 (dehydroquinate dehydratase, putative / shikimate dehydrogenase)

Up-regulated genes in MYB76 (Table S4 PubmedID:18829985)

Gene set: MALITSKY_MYB76_UP
In this study, transcriptomics and metabolomics Data were integrated in order to examine the regulation of glucosinolate (GS) biosynthesis in Arabidopsis (Arabidopsis thaliana) and its interface with pathways of primary metabolism. Our genetic material for analyses were transgenic plants overexpressing members of two clades of genes (ALTERED TRYPTOPHAN REGULatION1 [atR1]-like and MYB28-like) that regulate the aliphatic and indole GS biosynthetic pathways (AGs and IGs, respectively). We show that activity of these regulators is not restricted to the metabolic space surrounding GS biosynthesis but is tightly linked to more distal metabolic networks of primary metabolism. This suggests that with similarity to the regulators we have investigated here, other factors controlling pathways of secondary metabolism might also control core pathways of central metabolism. The relatively broad view of transcripts and metabolites altered in transgenic plants overexpressing the different factors underlined novel links of GS metabolism to additional metabolic pathways, including those of jasmonic acid, folate, benzoic acid, and various phenylpropanoids. It also revealed transcriptional and metabolic hubs in the "distal" network of metabolic pathways supplying precursors to GS biosynthesis and that overexpression of the atR1-like clade genes has a much broader effect on the metabolism of indolic compounds than described previously. While the reciprocal, negative cross talk between the methionine and tryptophan pathways that generate GSs in Arabidopsis has been suggested previously, we now show that it is not restricted to AGs and IGs but includes additional metabolites, such as the phytoalexin camalexin. Combining the profiling Data of transgenic lines with gene expression correlation analysis allowed us to propose a model of how the balance in the metabolic network is maintained by the GS biosynthesis regulators. It appears that atR1/MYB34 is an important mediator between the gene activities of the two clades. While it is very similar to the atR1-like clade members in terms of downstream gene targets, its expression is highly correlated with that of the MYB28-like clade members. Finally, we used the unique transgenic plants obtained here to show that AGs are likely more potent deterrents of the whitefly Bemisia tabaci compared with IGs. The influence on insect behavior raises an important question for future investigation of the functional aspect of our initial finding, which pointed to enriched expression of the MYB28-like clade genes in the abaxial domain of the Arabidopsis leaf
Authors: Liming Lai and Xijin Ge
Collection: Literature
